CDP-diacylglycerol diphosphatase
EC 3.6.1.26
Class: Hydrolases > Acting on acid anhydrides > In phosphorus-containing anhydrides
Systematic name: CDP-diacylglycerol phosphatidylhydrolase
Also called: cytidine diphosphodiacylglycerol pyrophosphatase; CDP diacylglycerol hydrolase

Reaction:
* CDP-diacylglycerol + H2O = CMP + phosphatidate

Reactions in KEGG:
* CDP-diacylglycerol + H2O <=> CMP + Phosphatidate (R01797)

Substrates:
* CDP-diacylglycerol; H2O

Products:
* CMP; phosphatidate

Pathways:
* Glycerophospholipid metabolism (map00564)
* Biosynthesis of secondary metabolites (map01110)

Orthologs:
* CDP-diacylglycerol pyrophosphatase (cdh, K01521): E. coli cdh

History:
* EC 3.6.1.26 created 1976

References:
* Raetz CR et al. A membrane-bound pyrophosphatase in Escherichia coli catalyzing the hydrolysis of cytidine diphosphate-diglyceride. J Biol Chem 247:2245-7 (1972) PMID:4335869
